Left side:
- 2-aminopentane [pentan-2-aminium]: CHEBI:195456; formula C5H14N, charge 1; SMILES CCCC(C)[NH3+]
- NAD(+) [NAD(1−)]: CHEBI:57540; formula C21H26N7O14P2, charge -1; SMILES NC(=O)c1ccc[n+]([C@@H]2O[C@H](COP(=O)([O-])OP(=O)([O-])OC[C@H]3O[C@@H](n4cnc5c(N)ncnc54)[C@H](O)[C@@H]3O)[C@@H](O)[C@H]2O)c1
- H2O [water]: CHEBI:15377; formula H2O, charge 0; SMILES O
Right side:
- pentan-2-one: CHEBI:16472; formula C5H10O, charge 0; SMILES CCCC(C)=O
- NH4(+) [ammonium]: CHEBI:28938; formula H4N, charge 1; SMILES [NH4+]
- NADH [NADH(2−)]: CHEBI:57945; formula C21H27N7O14P2, charge -2; SMILES NC(=O)C1=CN([C@@H]2O[C@H](COP(=O)([O-])OP(=O)([O-])OC[C@H]3O[C@@H](n4cnc5c(N)ncnc54)[C@H](O)[C@@H]3O)[C@@H](O)[C@H]2O)C=CC1
- H(+) [hydron]: CHEBI:15378; formula H, charge 1; SMILES [H+]
Reaction SMILES (left to right): CCCC(C)[NH3+].NC(=O)C1=CC=C[N+]([C@@H]2O[C@H](COP(=O)([O-])OP(=O)([O-])OC[C@H]3O[C@@H](N4C=NC5=C4N=CN=C5N)[C@H](O)[C@@H]3O)[C@@H](O)[C@H]2O)=C1.[H]O[H]>>CCCC(C)=O.[H][N+]([H])([H])[H].NC(=O)C1=CN([C@@H]2O[C@H](COP(=O)([O-])OP(=O)([O-])OC[C@H]3O[C@@H](N4C=NC5=C4N=CN=C5N)[C@H](O)[C@@H]3O)[C@@H](O)[C@H]2O)C=CC1.[H+]
Status: approved, chemically balanced.

Enzymes curated in Swiss-Prot (1 proteins, 1 organisms):
- Streptomyces virginiae (Streptomyces cinnamonensis): ADK75_29445, Amine dehydrogenase (A0A0L8M630; experimental)

These participants make up RHEA:76855: 2-aminopentane + NAD(+) + H2O = pentan-2-one + NH4(+) + NADH + H(+)
Comment: Published in: Itoh, N., Yachi, C. and Kudome, T. Determining a novel NAD+-dependent amine dehydrogenase with a broad substrate range from Streptomyces virginiae IFO 12827: purification and characterization. Journal of Molecular Catalysis B: Enzymatic 10 (2000) 281–290. DOI:10.1016/S1381-1177(00)00111-9
Specific form of: a secondary alkyl amine + NAD(+) + H2O = a ketone + NH4(+) + NADH + H(+) (RHEA:74175)
